Organism: Homo sapiens

Complexes listed under this subunit:
1. [this subunit] x2 [PDB; PDB:3gzc, PDB:3gzd]

Subunit: SCLY